Pathway figure: Downregulation of hippocampal SIRT6 activates AKT/CRMP2 signaling and ameliorates chronic stress-induced depression-like behavior in mice
Paper: Downregulation of hippocampal SIRT6 activates AKT/CRMP2 signaling and ameliorates chronic stress-induced depression-like behavior in mice. Wang Li, et al. Acta Pharmacol Sin. 2020 Dec;41(12):1557-1567. PMC7921578, F7
Automatic matches of the figure's words to Homo sapiens gene names (unchecked): PIK3CA, PIK3CB, PIK3CD, PIK3CG, PIK3R3, PIK3R4, PIK3R5, PIK3R6, PIK3R1, PIK3R2, SIRT6, AKT1, AKT2, AKT3, DPYSL2

Caption: The regulation role of SIRT6/AKT/CRMP2 in depression-like behavior. Schematic view of SIRT6/AKT/CRMP2 signaling pathway involvement in depression-like behaviors in mice
